The Fibroblast Growth Factor Receptor Signaling Pathway in Non-Small Cell Lung Cancer.
The Fibroblast Growth Factor Receptor Signaling Pathway as a Mediator of Intrinsic Resistance to EGFR-specific Tyrosine Kinase Inhibitors in Non-Small Cell Lung Cancer. Scott A. Kono, et al. Drug Resist Updat. ;12(4-5):95-102. PMC2763047, F2

The literature (see accompanying text) supports the involvement of cMet, IGF-1R and FGFR receptor tyrosine kinases in the autocrine and paracrine-stimulated growth of NSCLC, thereby conferring intrinsic resistance to EGFR TKIs. In addition to autocrine signaling through EGFR via expression and release of distinct EGF family ligands (TGFα, amphiregulin (AREG), epiregulin (EREG)), the asterisk indicates the presence of activating somatic mutations that occur in EGFR.

Candidate Homo sapiens genes, from OCR of the figure and alias matching: EGFR, IGF1R, TGFA, HGF, IGF1, FGF2, AREG, IGF2, FGF9, EREG
